Drug: Dixyrazine
KEGG drug D07865
Also called: Esucos (TN)

Properties
- Formula: C24H33N3O2S
- Exact mass: 427.2293
- Mol weight: 427.6027

Efficacy
- Antipsychotic, Neuroleptic

Interactions
- Drug interaction

Class
- Neuropsychiatric agent
- DG01905  Phenothiazine antipsychotics

Classification
- Anatomical Therapeutic Chemical (ATC) classification > N NERVOUS SYSTEM > N05 PSYCHOLEPTICS > N05A ANTIPSYCHOTICS > N05AB Phenothiazines with piperazine structure > N05AB01 Dixyrazine

Comment
- Phenothiazine derivative
- ATC code: N05AB01

Cross-references
- CAS: 2470-73-7
- PubChem: 96024561
- ChEMBL: CHEMBL3275586
- LigandBox: D07865
- NIKKAJI: J21.394B
